acyl-CoA:1-acyl-sn-glycero-3-phosphoglycerol O-acyltransferase
KEGG reaction R09036

Equation
Acyl-CoA + 1-Acyl-sn-glycero-3-phosphoglycerol <=> CoA + Phosphatidylglycerol

Compounds
CoA (C00010, C21H36N7O16P3S)
Acyl-CoA (C00040, C22H35N7O17P3SR)
Phosphatidylglycerol (C00344, C8H13O10PR2)
1-Acyl-sn-glycero-3-phosphoglycerol (C18126, C7H14O9PR)

Substrate-product pairs
CoA / Acyl-CoA (RC00004)
Phosphatidylglycerol / 1-Acyl-sn-glycero-3-phosphoglycerol (RC00037)

Pathways
Glycerophospholipid metabolism (map00564)

Enzymes
(EC 2.3.1.-)

Orthologs
lysophosphatidylcholine acyltransferase / lyso-PAF acetyltransferase (LPCAT1_2, K13510): human LPCAT2, LPCAT1; Arabidopsis AT1G80950, AT2G45670
lysophospholipid acyltransferase (LPCAT4, AGPAT7, K13512): human LPCAT4
lysocardiolipin and lysophospholipid acyltransferase (LCLAT1, AGPAT8, K13513): human LCLAT1; Arabidopsis LPAT4, LPAT5
lysophosphatidylglycerol acyltransferase 1 (LPGAT1, K13514): human LPGAT1
lysophospholipid acyltransferase (LPT1, ALE1, K13519): budding yeast ALE1; Arabidopsis LPLAT1, LPLAT2
